A compound

Properties
- Formula: C5H7NO3
- Exact mass: 129.0426
- Mol weight: 129.114

Reactions
- L-gamma-Glutamyl-(3R)-L-beta-ethynylserine + H2O <=> this compound + L-Glutamate (R12412)

Pathways
- Biosynthesis of various other secondary metabolites (map00997)
- Metabolic pathways (map01100)
- Biosynthesis of secondary metabolites (map01110)

Modules
- Ethynylserine biosynthesis, lysine => ethynylserine (M00906)

Classification
- Secondary metabolites in pathway maps [br08011.html] > Biosynthetic pathways and modules of secondary metabolites

The compound described above: L-beta-Ethynylserine
KEGG compound C22141

Cross-references
- CAS: 65207-64-9
- PubChem: 405226332
